Caption: Functional enriched pathways in LGD, HGD, and invasive cancer-derived bacterial strains. (A) Venn diagram comparing LGD-derived E. faecalis (L2) and E. cloacae (L2), showing 682 shared genes, with 775 and 2,600 genes unique to each, respectively. (B) Venn diagram of HGD-derived strains (E. faecium H2, E. cloacae H2, K. oxytoca H1, and S. anginosus H2) showing 490 shared genes across all strains, despite differences in Gram status. (C) Functional enrichment of the 682 shared genes from LGD-derived strains revealed significant enrichment in pyrimidine metabolism, small molecule metabolic processes, and other pathways (P < 0.05, Bonferroni step-down correction). (D) Similarly, 490 shared genes from HGD strains were enriched in pyrimidine metabolism, small molecule metabolism, and related processes (P < 0.05, Bonferroni step-down correction). (E and F) Venn diagram of invasive cancer-derived strains showed 571 shared genes, functional enrichment of those genes showed enrichment in pyrimidine metabolism, small molecule metabolic processes, and additional pathways (P < 0.05, Bonferroni step-down correction). (G) Across all IPMN-derived Gammaproteobacteria and Bacilli strains, 421 genes were found to be commonly shared. Functional enrichment indicated primary enrichment in pyrimidine metabolism, small molecule metabolism, DNA repair, and related pathways (P < 0.05, Bonferroni step-down correction)
Paper: Survival mechanism of pancreatic tumor bacteria and their ability to metabolize chemotherapy drugs. Zara Ahmad Khan, et al. Microbiol Spectr. 2025 Sep;13(9). PMC12403566, F6
Pathway figure: Functional enriched pathways in LGD, HGD, and invasive cancer-derived bacterial strains
